Pathway figure: Regulation mechanism of acylation in Actinomycetes
Paper: Regulation of Protein Post-Translational Modifications on Metabolism of Actinomycetes. Chen-Fan Sun, et al. Biomolecules. 2020 Aug;10(8):1122. PMC7464533, F2
Automatic matches of the figure's words to Homo sapiens gene names (unchecked): NDUFAB1, PTCRA, MAP4K3, ACSL1, ACSL3, HDAC2, HDAC3, HDAC9, HDAC4, HDAC6, SIRT2, SIRT4, HDAC8, HDAC11, HDAC1, HDAC5, SIRT5, SIRT3, SIRT1, SIRT7, SIRT6, HDAC7, HDAC10

Caption: Regulation mechanism of acylation in Actinomycetes. (A) Source of intracellular acetyl-phosphate (AcP) synthesized from glycolysis. In bacteria, acetate can be interconverted to acetyl-CoA (Ac-CoA) through acetate kinase (AckA) and phosphotransacetylase (Pta) reversibly. The pyruvate oxidase (PoxB) is another way for acetate synthesis; (B) biosynthetic pathway of Acyl-CoAs derived from acetyl-CoA; (C) regulation mechanism in the terms of acylation responding to extracellular nutrient fluctuation; (D,E) two types of regulation mechanisms in secondary metabolism through acylation. Protein acylation would result in suppression of enzyme activity and decreased stability; (D) In secondary metabolites biosynthesis, acyl-CoAs also act as important precursors of diverse acyl-CoA-derived natural products; (E) solid line indicates that the product is synthesized directly; the dotted line indicates indirect synthesis.
